Bclaf1: innate immunity interactions
Curated in InnateDB. Organism: Mus musculus.

Stat4 interacts with Bclaf1 (transcriptional regulation; Bclaf1 dna). chromatin immunoprecipitation array, CD4-positive helper T cell, PMID 19710469